3'-phosphoadenylyl-sulfate:omega-hydroxy-beta-dihydromenaquinone-9 sulfotransferase
KEGG reaction R12794

Equation
3'-Phosphoadenylyl sulfate + omega-Hydroxy-beta-dihydromenaquinone-9 <=> Adenosine 3',5'-bisphosphate + omega-Sulfo-beta-dihydromenaquinone-9

Compounds
* 3'-Phosphoadenylyl sulfate (C00053, C10H15N5O13P2S)
* Adenosine 3',5'-bisphosphate (C00054, C10H15N5O10P2)
* omega-Hydroxy-beta-dihydromenaquinone-9 (C21885, C56H82O3)
* omega-Sulfo-beta-dihydromenaquinone-9 (C22399, C56H82O6S)

Substrate-product pairs
* 3'-Phosphoadenylyl sulfate / Adenosine 3',5'-bisphosphate (RC00007)

Enzymes
* omega-hydroxy-beta-dihydromenaquinone-9 sulfotransferase (EC 2.8.2.40)

Cross-references
* RHEA: 58895
